# TRPV6 (transient receptor potential cation channel subfamily V member 6)

Organism: Homo sapiens
Source: PhosphoSitePlus regulatory sites

Modified sites with a known effect (4):
- S184 phosphorylation: LARRASVsARATGTA | domain Ank_2 | function: activity, inhibited | note: involved in regulation of calcium influx by ATP | PMID 19805577
- T728 phosphorylation: MPSVSRStSRSSANW | function: activity, inhibited | note: involved in regulation of calcium influx by ATP | PMID 19805577
- S732 phosphorylation: SRSTSRSsANWERLR | function: activity, induced | process: carcinogenesis, induced | PMID 32186440
- T742 phosphorylation: WERLRQGtLRRDLRG | function: activity, induced; molecular association, regulation; activity, inhibited | process: carcinogenesis, induced | protein binding: Calmodulin (induced) | PMID 11248124; 32186440

Protein type: Channel, calcium; Membrane protein, integral; Membrane protein, multi-pass
UniProt: Q9H1D0
